Pentose phosphate pathway in Listeria innocua serovar 6a (strain ATCC BAA-680 / CLIP 11262)

Class: Carbohydrate degradation

Sub-pathway: D-ribose 5-phosphate from D-ribulose 5-phosphate (non-oxidative stage)
Step 1 of 1: Ribose-5-phosphate isomerase A, gene rpiA (lin0974), UniProt Q92D46, EC 5.3.1.6
  aldehydo-D-ribose 5-phosphate = D-ribulose 5-phosphate [RHEA:14657]
  Function: Catalyzes the reversible conversion of ribose-5-phosphate to ribulose 5-phosphate.
  Evidence for the pathway: by sequence model
Step 1 of 1: Ribose-5-P isomerase B, gene rpiB (lin0363), UniProt Q92EU5, EC 5.3.1.6
  aldehydo-D-ribose 5-phosphate = D-ribulose 5-phosphate [RHEA:14657] PMID:22773791
  Function: Catalyzes the interconversion of ribulose-5-P and ribose-5-P.
  Evidence for the pathway: curator inference (PMID:22773791)

Sub-pathway: D-glyceraldehyde 3-phosphate and beta-D-fructose 6-phosphate from D-ribose 5-phosphate and D-xylulose 5-phosphate (non-oxidative stage)
Step 2 of 3: Transaldolase 1, gene tal1 (lin2886), UniProt Q927A3, EC 2.2.1.2
  D-sedoheptulose 7-phosphate + D-glyceraldehyde 3-phosphate = D-erythrose 4-phosphate + beta-D-fructose 6-phosphate [RHEA:17053]
  Location: Cytoplasm
  Function: Transaldolase involved in the non-oxidative phase in the pentose phosphate pathway. Catalyzes the reversible conversion of sedoheptulose-7-phosphate and D-glyceraldehyde 3-phosphate into erythrose-4-phosphate and beta-D-fructose 6-phosphate. Transaldolase is important for the balance of metabolites in the pentose-phosphate pathway.
  Evidence for the pathway: by sequence model
Step 2 of 3: Transaldolase 2, gene tal2 (lin0361), UniProt P66958, EC 2.2.1.2
  D-sedoheptulose 7-phosphate + D-glyceraldehyde 3-phosphate = D-erythrose 4-phosphate + beta-D-fructose 6-phosphate [RHEA:17053]
  Location: Cytoplasm
  Evidence for the pathway: by sequence model
